probable short-chain dehydrogenase (PA1537)

Organism: Pseudomonas aeruginosa PAO1
Location: Cytoplasmic
General function: metabolic process
Specific function: oxidoreductase activity

Gene Ontology
Function: oxidoreductase activity
Process: metabolic process